Class: catalytic receptor

Ligands:
IgE heavy chain (agonist, binding, selective; pKd 7.0; human)

Target: Fc fragment of IgE receptor II
Family: Fc epsilon receptors
Genes: human FCER2; mouse Fcer2a; rat Fcer2